A biochemical reaction

[Equation]
5,6-Dihydrouracil + Oxygen <=> Uracil + Hydrogen peroxide

[Compounds]
- Oxygen (C00007, O2)
- Hydrogen peroxide (C00027, H2O2)
- Uracil (C00106, C4H4N2O2)
- 5,6-Dihydrouracil (C00429, C4H6N2O2)

[Substrate-product pairs]
- Uracil / 5,6-Dihydrouracil (RC00072)
- Oxygen / Hydrogen peroxide (RC02755)

Name of this reaction: 5,6-dihydrouracil:oxygen oxidoreductase
KEGG reaction R00975

[Enzymes]
- dihydrouracil oxidase (EC 1.3.3.7)

[Cross-references]
- RHEA: 12387
